SynGO synapse annotation of Dbnl
GO-CAM causal activity model. Organism: Rattus norvegicus.
Rationale: Fig.1: "Expression of Abp1 full length and fragments thereof containing the F-actin binding domains induce increased spine length" Fig.2: "Abp1 overexpression results predominantly in elongation of mushroom-type spines" Fig.3: "Effects of full-length Abp1 and actin interaction domains of Abp1 on the density of mushroom-shaped spines and synapses" Fig.4: "Overexpression of Abp1 fragments encompassing the C-terminal SH3 domain highly significantly decreases the density of mushroom spines" Fig.5: "RNAi-based reduction of Abp1 expression levels reduces the densities of mushroom spines and synapses on hippocampal neurons" Fig.7: "Abp1 and ProSAP1 or ProSAP2 coexpression leads to highly branched and complex spines with multiple enlarged spine heads" Discussion: ". Abp1 is not only able to link dynamic actin fibers to ProSAP/Shank proteins and to stabilize actin filaments (Fig. 12A,B), but it is also able to link the SH3 domain interaction partners of the WASP superfamily of Arp2/3 complex activators with F-actin and to activate N-WASP. This leads to Abp1-controlled Arp2/3 complex-mediated nucleation of actin filaments in the microenvironment of the actin- and ProSAP/Shank-rich PSD. Formation of new actin filaments then provides even more Abp1 attachment sides, because Abp1 prefers freshly polymerized actin filaments (Kessels et al., 2000). ". Experimental description: - Overexpressed Dbnl; Abp1; Sh3p7 is of mouse species (traced back to PMID:): ' pGAT2-mAbp1 " - Neurons are rat: "RNA interference (RNAi) constructs directed against rat Abp1,"
Gene products: Dbnl

Annotated activities:
1. activity of Dbnl [RNAi, cell-based assay, confocal microscopy, over expression analysis: PMID 18829961]
   part of: postsynaptic actin cytoskeleton organization (occurs in glutamatergic synapse (part of hippocampal formation)) [PMID 18829961]